Drug: Cibisatamab (USAN/INN)
KEGG drug D11489

Properties:
* Formula: C8563H13193N2273O2682S59
* Exact mass: 192665.9361
* Mol weight: 192784.94
* Type: Peptide Bispecific antibody
* Sequence: (A chain) QVQLVQSGAE VKKPGASVKV SCKASGYTFT EFGMNWVRQA PGQGLEWMGW INTKTGEATY VEEFKGRVTF TTDTSTSTAY MELRSLRSDD TAVYYCARWD FAYYVEAMDY WGQGTTVTVS SASTKGPSVF PLAPSSKSTS GGTAALGCLV KDYFPEPVTV SWNSGALTSG VHTFPAVLQS SGLYSLSSVV TVPSSSLGTQ TYICNVNHKP SNTKVDKKVE PKSCDGGGGS GGGGSEVQLL ESGGGLVQPG GSLRLSCAAS GFTFSTYAMN WVRQAPGKGL EWVSRIRSKY NNYATYYADS VKGRFTISRD DSKNTLYLQM NSLRAEDTAV YYCVRHGNFG NSYVSWFAYW GQGTLVTVSS ASVAAPSVFI FPPSDEQLKS GTASVVCLLN NFYPREAKVQ WKVDNALQSG NSQESVTEQD SKDSTYSLSS TLTLSKADYE KHKVYACEVT HQGLSSPVTK SFNRGECDKT HTCPPCPAPE AAGGPSVFLF PPKPKDTLMI SRTPEVTCVV VDVSHEDPEV KFNWYVDGVE VHNAKTKPRE EQYNSTYRVV SVLTVLHQDW LNGKEYKCKV SNKALGAPIE KTISKAKGQP REPQVYTLPP CRDELTKNQV SLWCLVKGFY PSDIAVEWES NGQPENNYKT TPPVLDSDGS FFLYSKLTVD KSRWQQGNVF SCSVMHEALH NHYTQKSLSL SPGK (B chain) QVQLVQSGAE VKKPGASVKV SCKASGYTFT EFGMNWVRQA PGQGLEWMGW INTKTGEATY VEEFKGRVTF TTDTSTSTAY MELRSLRSDD TAVYYCARWD FAYYVEAMDY WGQGTTVTVS SASTKGPSVF PLAPSSKSTS GGTAALGCLV KDYFPEPVTV SWNSGALTSG VHTFPAVLQS SGLYSLSSVV TVPSSSLGTQ TYICNVNHKP SNTKVDKKVE PKSCDKTHTC PPCPAPEAAG GPSVFLFPPK PKDTLMISRT PEVTCVVVDV SHEDPEVKFN WYVDGVEVHN AKTKPREEQY NSTYRVVSVL TVLHQDWLNG KEYKCKVSNK ALGAPIEKTI SKAKGQPREP QVCTLPPSRD ELTKNQVSLS CAVKGFYPSD IAVEWESNGQ PENNYKTTPP VLDSDGSFFL VSKLTVDKSR WQQGNVFSCS VMHEALHNHY TQKSLSLSPG K (C chain) DIQMTQSPSS LSASVGDRVT ITCKASAAVG TYVAWYQQKP GKAPKLLIYS ASYRKRGVPS RFSGSGSGTD FTLTISSLQP EDFATYYCHQ YYTYPLFTFG QGTKLEIKRT VAAPSVFIFP PSDEQLKSGT ASVVCLLNNF YPREAKVQWK VDNALQSGNS QESVTEQDSK DSTYSLSSTL TLSKADYEKH KVYACEVTHQ GLSSPVTKSF NRGEC (D chain) QAVVTQEPSL TVSPGGTVTL TCGSSTGAVT TSNYANWVQE KPGQAFRGLI GGTNKRAPGT PARFSGSLLG GKAALTLSGA QPEDEAEYYC ALWYSNLWVF GGGTKLTVLS SASTKGPSVF PLAPSSKSTS GGTAALGCLV KDYFPEPVTV SWNSGALTSG VHTFPAVLQS SGLYSLSSVV TVPSSSLGTQ TYICNVNHKP SNTKVDKKVE PKSC (Disulfide bridge: A22-A96, A148-A204, A224-C215, A257-A333, A387-A447, A467-B224, A473-B230, A476-B233, A508-A568, H601-B353, A614-A672, B22-B96, B148-B204, B224-D214, B265-B325, B371-B429, C23-C88, C135-C195, D22-D90, D138-D194)

Efficacy:
* Antineoplastic

Targets:
* CEACAM5 (CD66e)
* CD3E

Pathways of the targets:
* Hematopoietic cell lineage (hsa04640)
* T cell receptor signaling pathway (hsa04660)

Classification:
* Target-based classification of drugs > Cell surface molecules and ligands > Other cell surface molecules > CD molecules > CD3E
* Target-based classification of drugs > Cell surface molecules and ligands > Other cell surface molecules > CD molecules > CEACAM5 (CD66e)

Cross-references:
* CAS: 1855925-27-7
* PubChem: 384585465
